tbxa2r (ZFIN:ZDB-GENE-131016-6)
GO-CAM causal activity model. Organism: Danio rerio.

Annotated activities:
- tbxa2r has thromboxane A2 receptor activity [PMID 23892039]